IMP (cpd00114) in ModelSEED biochemistry

formula C10H11N4O8P, charge -2, mass 347.0; SMILES O=c1[nH]cnc2c1ncn2[C@@H]1O[C@H](COP(=O)([O-])[O-])[C@@H](O)[C@H]1O; InChIKey GRSZFWQUAKGDAV-KQYNXXCUSA-L

Synonyms: 5'-IMP; 5'-Inosinate; 5'-Inosine monophosphate; 5'-Inosinic acid; 5'-O-phosphonatoinosine; 5'-inosinate; 5'-inosine monophosphate; 5'-inosinic acid

KEGG C00130; MetaCyc IMP; ChEBI 58053; BiGG imp

Formed in:
- H2O + AMP + H+ => NH3 + IMP (rxn00130, EC 3.5.4.17, 3.5.4.6)
- H2O + ITP => PPi + H+ + IMP (rxn00514, EC 3.6.1.-, 3.6.1.19)
- H2O + IDP <=> Phosphate + H+ + IMP (rxn00706, EC 3.6.1.5, 3.6.1.6)
- ATP + Inosine <=> ADP + H+ + IMP (rxn00835, EC 2.7.1.73)
- H2O + 5'-Butyrylphosphoinosine => 2 H+ + IMP + Butyrate (rxn01238, EC 3.6.1.20)
- IMP [inside] <=> IMP [outside] (rxn08749)
- H2O + 3',5'-Cyclic IMP => H+ + IMP (rxn09560)
- H+ [outside] + IMP [outside] <=> H+ [inside] + IMP [inside] (rxn29869)
- H2O + H+ + N(6)-methyl-AMP <=> IMP + Methanamine (rxn49025)
- Inosine + dIMP <=> IMP + Deoxyinosine (rxn56739)
- Inosine + dGMP <=> IMP + Deoxyguanosine (rxn56741)
- GMP + Inosine <=> IMP + Guanosine (rxn56742)
- UMP + Inosine <=> IMP + Uridine (rxn56743)
- CMP + Inosine <=> IMP + Cytidine (rxn56744)
- AMP + Inosine <=> IMP + Adenosine (rxn56745)
Consumed in:
- H2O + IMP <=> Phosphate + Inosine (rxn00831, EC 3.1.3.5, 3.1.3.99)
- H2O + IMP => FAICAR (rxn00832, EC 2.1.2.3, 3.5.4.10)
- H2O + IMP <=> ribose-5-phosphate + HYXN (rxn00833, EC 3.2.2.12)
- H2O + NAD + IMP <=> NADH + H+ + XMP (rxn00834, EC 1.1.1.205)
- PPi + IMP <=> PRPP + HYXN (rxn00836, EC 2.4.2.8)
- NADP + NH3 + IMP => NADPH + 2 H+ + GMP (rxn00837, EC 1.6.6.8, 1.7.1.7)
- GTP + L-Aspartate + IMP <=> Phosphate + GDP + 2 H+ + Adenylosuccinate (rxn00838, EC 6.3.4.4)
- H2O + IMP <=> HYXN + alpha-D-Ribose 5-phosphate (rxn15147, EC 3.2.2.12)
- NAD + IMP => NADH + XMP (rxn30709)
- GTP + IMP + Aspartate <=> Phosphate + GDP + 2 H+ + Adenylosuccinate (rxn34059, EC 6.3.4.4)
- GTP + L-Aspartate + IMP <=> Phosphate + GDP + 2 H+ + N(6)-(1,2-dicarboxyethyl)-AMP (rxn49011)